Terpendole J (cpd31180) in ModelSEED biochemistry

formula C32H43NO5, charge 0, mass 521.3141; SMILES CC(C)=CCOC(C)(C)[C@H]1O[C@H]2CC[C@@]3(C)[C@@](O)(CC[C@H]4Cc5c([nH]c6ccccc56)[C@@]43C)[C@]23O[C@@H]3[C@@H]1O; InChIKey GLVMTITYOKYZRQ-JSVBYLJXSA-N

KEGG C20545

Formed in:
- DMAPP + Terpendole I <=> PPi + Terpendole J (rxn40195)
Consumed in:
- NADPH + O2 + H+ + Terpendole J => 2 H2O + NADP + Terpendole C (rxn40196)
- 2 DMAPP + Terpendole J => 2 PPi + 20,21-Diprenylterpendole J (rxn40199)